Curated chemical-gene interactions, Comparative Toxicogenomics Database
Organism: organism not stated

Interactions in context:
- the compound binds to and results in decreased activity of PTGDR2 protein (PMID 21355602)
- the compound inhibits the reaction [Prostaglandin D2 results in increased activity of PTGDR2 protein] (PMID 16256979)
- the compound binds to and results in decreased activity of TBXA2R protein (PMID 16256979)

Compound: ramatroban (MeSH C063119)
